Class: catalytic receptor

Ligands:
Endogenous: TGFβ3 [TGFB3] (agonist; pKd 6.5; human; PMID 29170498)
H. polygyrus TGF-β mimic (agonist; pKd 5.5; human; PMID 29170498)
LY2109761 (inhibitor, inhibition; pKi 6.5; human; PMID 18413796)
compound 13a [PMID: 23639540] (inhibitor, inhibition, non-selective; pIC50 8.9; human; PMID 23639540)
compound 13d [PMID: 23639540] (inhibitor, inhibition; pIC50 7.6; human; PMID 23639540)
compound 15b [PMID: 16539403] (inhibitor, inhibition; pIC50 6.4; human; PMID 16539403)
galunisertib (inhibitor, inhibition; pIC50 6.7; human; PMID 29467918)

Target: transforming growth factor beta receptor 2
Family: Type II receptor serine/threonine kinases
Genes: human TGFBR2; mouse Tgfbr2; rat Tgfbr2